Drug: Pinazepam (INN)
KEGG drug D07314
Also called: Domar (TN)

Properties
  Formula: C18H13ClN2O
  Exact mass: 308.0716
  Mol weight: 308.76

Efficacy
  Antianxiety

Interactions
  Drug interaction

Class
  Neuropsychiatric agent
  DG01914  Anxiolytics, benzodiazepine derivatives

Classification
  Anatomical Therapeutic Chemical (ATC) classification > N NERVOUS SYSTEM > N05 PSYCHOLEPTICS > N05B ANXIOLYTICS > N05BA Benzodiazepine derivatives > N05BA14 Pinazepam
  Drug groups > Neuropsychiatric agent > DG01914  Anxiolytics, benzodiazepine derivatives
  Narcotics and psychotropics in Japan [br08308.html] > Psychotropics by Cabinet order Article 3 (78 substances)

Comment
  Benzodiazepine derivative
  ATC code: N05BA14

Cross-references
  CAS: 52463-83-9
  PubChem: 51091651
  LigandBox: D07314
  NIKKAJI: J9.933C
